TJP2: pathway-derived functional interactions
Reactome functional interaction network. Organism: Homo sapiens.

- TJP2 is acted on by [catalysis] CASP3.
- TJP2 is functionally linked, without direction, to [same complex, shared input] MAX, MYC, WWTR1, YAP1, ZBTB17.